Organism: Staphylothermus marinus (strain ATCC 43588 / DSM 3639 / JCM 9404 / F1)

Member: Pyridoxal 5'-phosphate synthase subunit PdxT, gene pdxT (Smar_0585), UniProt A3DM32, EC 4.3.3.6, 3.5.1.2
  aldehydo-D-ribose 5-phosphate + D-glyceraldehyde 3-phosphate + L-glutamine = pyridoxal 5'-phosphate + L-glutamate + phosphate + 3 H2O + H(+) [RHEA:31507]
  L-glutamine + H2O = L-glutamate + NH4(+) [RHEA:15889]
  Function: Catalyzes the hydrolysis of glutamine to glutamate and ammonia as part of the biosynthesis of pyridoxal 5'-phosphate. The resulting ammonia molecule is channeled to the active site of PdxS.
  Evidence for the pathway: by sequence model

Pathway: pyridoxal 5'-phosphate biosynthesis (cofactor biosynthesis) in Staphylothermus marinus (strain ATCC 43588 / DSM 3639 / JCM 9404 / F1).
